Drug: Trifluridine (JAN/USP/INN)
KEGG drug D00391
Also called: Viroptic (TN)

Properties:
* Formula: C10H11F3N2O5
* Exact mass: 296.0620
* Mol weight: 296.20

Efficacy:
* Antiviral, Nucleic acid biosynthesis inhibitor

Diseases:
* Keratitis due to herpes simplex virus

Targets:
* TYMS

Pathways of the targets:
* Pyrimidine metabolism (ko00240)

Classification:
* Anatomical Therapeutic Chemical (ATC) classification > S SENSORY ORGANS > S01 OPHTHALMOLOGICALS > S01A ANTIINFECTIVES > S01AD Antivirals > S01AD02 Trifluridine
* USP drug classification > Antivirals > Antiherpetic Agents > Trifluridine
* USP drug classification > Ophthalmic Agents > Ophthalmic Anti-Infectives > Antiviral, Ophthalmic > Trifluridine
* Antimicrobials > Antivirals > Genome replication inhibitor > Herpesvirus DNA polymerase inhibitor
* Antimicrobials abbreviations > Antivirals > Genome replication inhibitor > Herpesvirus DNA polymerase inhibitor

Comment:
* ATC code: S01AD02
* Product: D00391<US>
* Product (mixture): D10526<JP/US>

Cross-references:
* CAS: 70-00-8
* PubChem: 7847457
* LigandBox: D00391
* NIKKAJI: J2.814B
